Siderophore biosynthesis in Aquarana catesbeiana (American bullfrog) (Rana catesbeiana)

Class: Siderophore biosynthesis

Member: Dehydrogenase/reductase SDR family member 6, gene bdh2, UniProt C1C4R8, EC 1.1.1.-, 1.1.1.30, 1.1.1.104
  4-oxo-L-proline + NADH + H(+) => cis-4-hydroxy-L-proline + NAD(+) [RHEA:13601]
  (R)-3-hydroxybutanoate + NAD(+) = acetoacetate + NADH + H(+) [RHEA:20521]
  Location: Cytoplasm
  Function: NAD(H)-dependent dehydrogenase/reductase with a preference for cyclic substrates (By similarity). Catalyzes stereoselective conversion of 4-oxo-L-proline to cis-4-hydroxy-L-proline, likely a detoxification mechanism for ketoprolines (By similarity). Mediates the formation of 2,5-dihydroxybenzoate (2,5-DHBA), a siderophore that chelates free cytoplasmic iron, thereby regulating iron transport and homeostasis while protecting cells against free radical-induced oxidative stress. The iron-siderophore complex is imported into mitochondria, providing an iron source for mitochondrial metabolic processes in particular heme synthesis (By similarity). May act as a 3-hydroxybutyrate dehydrogenase (By similarity).
  Evidence for the pathway: by similarity
